EC 3.6.1.18, FAD diphosphatase (SABIO-RK enzyme)
Other names: FAD nucleotidohydrolase; FAD pyrophosphatase; riboflavin adenine dinucleotide pyrophosphatase; flavin adenine dinucleotide pyrophosphatase; riboflavine adenine dinucleotide pyrophosphatase; flavine adenine dinucleotide pyrophosphatase
Class: Hydrolases > Acting on acid anhydrides > In phosphorous-containing anhydrides

Reactions measured:
- H2O + FAD <-> AMP + Riboflavin-5-phosphate